# S-adenosyl-L-methionine:tRNA (cytosine-C5)-methyltransferase
KEGG reaction R00595

Equation
S-Adenosyl-L-methionine + tRNA cytosine <=> S-Adenosyl-L-homocysteine + tRNA containing 5-methylcytosine

Compounds
S-Adenosyl-L-methionine (C00019, C15H22N6O5S)
S-Adenosyl-L-homocysteine (C00021, C14H20N6O5S)
tRNA containing 5-methylcytosine (C04155, C10H16N3O8P(C5H8O6PR)n(C5H8O6PR)n)
tRNA cytosine (C17325, C9H14N3O8P(C5H8O6PR)n(C5H8O6PR)n)

Substrate-product pairs
S-Adenosyl-L-methionine / S-Adenosyl-L-homocysteine (RC00003)
tRNA containing 5-methylcytosine / tRNA cytosine (RC00332)

Enzymes
multisite-specific tRNA:(cytosine-C5)-methyltransferase (EC 2.1.1.202)
tRNA (cytosine34-C5)-methyltransferase (EC 2.1.1.203)
tRNA (cytosine38-C5)-methyltransferase (EC 2.1.1.204)

Comment
general reaction

Cross-references
RHEA: 42943 42947 42951 42955 42959
